MOB2 (SGD:S000001859)
Organism: Saccharomyces cerevisiae S288C
Type: Gene Ontology causal activity model

Annotated activities:
- MOB2 acts in establishment or maintenance of cell polarity [PMID 12196508]
- MOB2 acts in budding cell apical bud growth [PMID 12972564]
- MOB2 acts in septum digestion after cytokinesis [PMID 11747810]
- MOB2 acts in positive regulation of protein phosphorylation [PMID 12196508]
- MOB2 has protein kinase activator activity [PMID 12196508]
Other statements:
- MOB2 (located in cellular bud neck) [PMID 11747810]
- MOB2 (located in cellular bud tip) [PMID 11747810]
- MOB2 (located in cellular bud) [PMID 12196508]
- MOB2 (located in mating projection tip) [PMID 11747810]
- MOB2 (located in nucleus) [PMID 11747810]